An enzyme

[Reaction]
* ATP + alpha-D-glucose 1-phosphate = diphosphate + ADP-alpha-D-glucose

[Reactions in KEGG]
* ATP + D-Glucose 1-phosphate <=> Diphosphate + ADP-glucose (R00948)

[Substrates]
* ATP; alpha-D-glucose 1-phosphate

[Products]
* diphosphate; ADP-alpha-D-glucose

[Pathways]
* Starch and sucrose metabolism (map00500)
* Amino sugar and nucleotide sugar metabolism (map00520)
* Metabolic pathways (map01100)
* Biosynthesis of secondary metabolites (map01110)

The enzyme described above: glucose-1-phosphate adenylyltransferase
EC 2.7.7.27
Class: Transferases > Transferring phosphorus-containing groups > Nucleotidyltransferases
Systematic name: ATP:alpha-D-glucose-1-phosphate adenylyltransferase
Also called: ADP glucose pyrophosphorylase; glucose 1-phosphate adenylyltransferase; adenosine diphosphate glucose pyrophosphorylase; adenosine diphosphoglucose pyrophosphorylase; ADP-glucose pyrophosphorylase; ADP-glucose synthase; ADP-glucose synthetase; ADPG pyrophosphorylase; ADP:alpha-D-glucose-1-phosphate adenylyltransferase

[Orthologs]
* glucose-1-phosphate adenylyltransferase (glgC, K00975): Arabidopsis APS2, APL2, APL4, APL3, APL1, ADG1; E. coli glgC

[History]
* EC 2.7.7.27 created 1972

[References]
* Ghosh HP and Preiss J. Adenosine diphosphate glucose pyrophosphorylase. A regulatory enzyme in the biosynthesis of starch in spinach leaf chloroplasts. J Biol Chem 241:4491-504 (1966) PMID:5922972
* SHEN L and PREISS J. BIOSYNTHESIS OF BACTERIAL GLYCOGEN. I. PURIFICATION AND PROPERTIES OF THE ADENOSINE DIPHOSPHOGLUCOSE PYROPHOSPHORYLASE OF ARTHROBACTER SPECIES NRRL B1973. J Biol Chem 240:2334-40 (1965) PMID:14304834
